# PRKCQ (protein kinase C theta)

Organism: Homo sapiens
Source: CollecTRI2
Regulator class: candidate transcription cofactor
Content: signed links from curated resources and from text mining of abstracts (ExTRI2); counts in brackets are statements of an increase or a decrease

Activated targets (61):
- STAT3 (signal transducer and activator of transcription 3): ExTRI2 (6 up, 1 down); PMID 22586032, 34687742, 32382040
- MAPK9 (mitogen-activated protein kinase 9): ExTRI2; PMID 11169407
- IL10 (interleukin 10): ExTRI2 (6 up, 2 down); PMID 28158245, 33719858, 17111354, 27465248
- CD69 (CD69 molecule): ExTRI2; PMID 30352872
- CXCL8 (C-X-C motif chemokine ligand 8): ExTRI2; PMID 36643260
- NFKBIA (NFKB inhibitor alpha): ExTRI2; PMID 34712430
- IFNG (interferon gamma): ExTRI2 (6 up, 1 down); PMID 18263766, 31694643, 16210616
- POU5F1 (POU class 5 homeobox 1): ExTRI2; PMID 33576006
- SOX2 (SRY-box transcription factor 2): ExTRI2; PMID 33576006
- JUNB (JunB proto-oncogene, AP-1 transcription factor subunit): ExTRI2; PMID 32382040
- NANOG (Nanog homeobox): ExTRI2; PMID 33576006
- FLT4 (fms related receptor tyrosine kinase 4): ExTRI2 (4 up, 0 down); PMID 32382040
- BCL2L1 (BCL2 like 1): ExTRI2 (7 up, 0 down); PMID 16709830, 17312138, 18566417, 16210616
- MIR203A (microRNA 203a): ExTRI2; PMID 33576006
- IL17A (interleukin 17A): ExTRI2 (3 up, 1 down); PMID 16493044, 29282318, 24788550
- MEF2C (myocyte enhancer factor 2C): ExTRI2; PMID 16419034
- HSF1 (heat shock transcription factor 1): ExTRI2; PMID 23352416
- ITGB1 (integrin subunit beta 1): SIGNOR (2 up, 0 down); PMID 26431586
- IL24 (interleukin 24): ExTRI2; PMID 17111354
- LHX2 (LIM homeobox 2): ExTRI2; PMID 8657160
- VIM (vimentin): ExTRI2; PMID 30106752
- CXCL10 (C-X-C motif chemokine ligand 10): ExTRI2; PMID 25960930
- IL1B (interleukin 1 beta): ExTRI2; PMID 36643260
- BCL2 (BCL2 apoptosis regulator): ExTRI2; PMID 16210616, 32600444
- IL6 (interleukin 6): ExTRI2 (2 up, 0 down); PMID 36643260, 31233937
- BAX (BCL2 associated X, apoptosis regulator): ExTRI2; PMID 19307786
- MAPK1 (mitogen-activated protein kinase 1): ExTRI2 (2 up, 1 down); PMID 16552708, 20339310, 23209318
- EFHD2 (EF-hand domain family member D2): ExTRI2; PMID 23700395
- IL4 (interleukin 4): ExTRI2 (3 up, 1 down); PMID 10725744, 20668219, 17111354
- IL3 (interleukin 3): ExTRI2; PMID 11358993
- KIT (KIT proto-oncogene, receptor tyrosine kinase): ExTRI2; PMID 18521081
- GLRX3 (glutaredoxin 3): ExTRI2; PMID 20170406
- EP300 (EP300 lysine acetyltransferase): ExTRI2 (2 up, 0 down); PMID 18250452, 25663678
- ITGAL (integrin subunit alpha L): ExTRI2 (2 up, 0 down); PMID 20660606, 16493044, 18796635
- BCL10 (BCL10 immune signaling adaptor): ExTRI2; PMID 19950170, 14656980, 19309400
- NFIL3 (nuclear factor, interleukin 3 regulated): ExTRI2; PMID 28158245
- IL5 (interleukin 5): ExTRI2; PMID 17111354
- MAP1LC3A (microtubule associated protein 1 light chain 3 alpha): ExTRI2; PMID 23388382
- HAND2 (heart and neural crest derivatives expressed 2): ExTRI2; PMID 27746240
- REL (REL proto-oncogene, NF-kB subunit): ExTRI2 (2 up, 0 down); PMID 17312138, 19950170, 18037997, 15345217
- STX4 (syntaxin 4): ExTRI2; PMID 19164598
- NFATC2 (nuclear factor of activated T cells 2): ExTRI2 (2 up, 0 down); PMID 27746240
- HAVCR2 (hepatitis A virus cellular receptor 2): ExTRI2; PMID 28158245
- PTGS2 (prostaglandin-endoperoxide synthase 2): ExTRI2 (3 up, 0 down); PMID 30266138, 16585602, 22330070
- CASP8 (caspase 8): ExTRI2; PMID 16920630
- NR4A1 (nuclear receptor subfamily 4 group A member 1): ExTRI2; PMID 16264271
- CDK2 (cyclin dependent kinase 2): ExTRI2; PMID 22411628
- IKBKB (inhibitor of nuclear factor kappa B kinase subunit beta): ExTRI2 (3 up, 0 down); PMID 11120819, 20541543
- IL13 (interleukin 13): ExTRI2; PMID 17111354
- IL2 (interleukin 2): ExTRI2 (21 up, 3 down); PMID 11313407, 7925438, 11169407, 9933094, 16514061, 31138259, 11120819, 11094261 and 11 more
- FOXP3 (forkhead box P3): ExTRI2 (3 up, 1 down); PMID 18842300, 32592691, 28531229, 28158245
- TBX21 (T-box transcription factor 21): ExTRI2; PMID 16849501
- MYC (MYC proto-oncogene, bHLH transcription factor): ExTRI2 (2 up, 0 down); PMID 15345217
- FASLG (Fas ligand): ExTRI2 (7 up, 0 down); PMID 17182568, 22330070, 10556809, 30266138
- IL2RA (interleukin 2 receptor subunit alpha): ExTRI2; PMID 30352872
- GATA3 (GATA binding protein 3): ExTRI2; PMID 17111354, 37569348
- MAPK8 (mitogen-activated protein kinase 8): ExTRI2 (3 up, 0 down); PMID 11274147
- NFKB1 (nuclear factor kappa B subunit 1): ExTRI2; PMID 15539155
- IRF4 (interferon regulatory factor 4): ExTRI2 (2 up, 0 down); PMID 27746240
- MB (myoglobin): ExTRI2 (2 up, 0 down); PMID 16419034
- TNF (tumor necrosis factor): ExTRI2 (3 up, 0 down); PMID 31297750, 17111354, 34712430

Repressed targets (21):
- ADIPOQ (adiponectin, C1Q and collagen domain containing): ExTRI2 (1 up, 2 down); PMID 20339310
- AKT1 (AKT serine/threonine kinase 1): ExTRI2 (0 up, 3 down); PMID 18086904, 19047061
- BCL2L11 (BCL2 like 11): ExTRI2; PMID 32600444
- CCDC88A (coiled-coil and HOOK domain protein 88A): ExTRI2; PMID 23509302
- CCND1 (cyclin D1): ExTRI2 (1 up, 1 down); PMID 34025442, 31371779, 25889880
- CDKN1A (cyclin dependent kinase inhibitor 1A): ExTRI2; PMID 18521081
- CDKN1B (cyclin dependent kinase inhibitor 1B): ExTRI2; PMID 18037997
- CHRNA4 (cholinergic receptor nicotinic alpha 4 subunit): ExTRI2; PMID 12503081
- CORO1A (coronin 1A): ExTRI2; PMID 28112644
- DCTN6 (dynactin subunit 6): ExTRI2 (0 up, 2 down); PMID 18037997, 18521081
- DLL1 (delta like canonical Notch ligand 1): ExTRI2; PMID 32023816
- ESR1 (estrogen receptor 1): ExTRI2 (0 up, 2 down); PMID 18037997
- HMOX1 (heme oxygenase 1): ExTRI2; PMID 34712430
- IL23R (interleukin 23 receptor): ExTRI2; PMID 31297750
- IRS1 (insulin receptor substrate 1): ExTRI2; PMID 16545776
- JAG1 (jagged canonical Notch ligand 1): ExTRI2; PMID 32023816
- MAF (MAF bZIP transcription factor): ExTRI2 (1 up, 1 down); PMID 15728480, 28158245
- PDK1 (pyruvate dehydrogenase kinase 1): ExTRI2 (0 up, 2 down); PMID 19047061
- PPARG (peroxisome proliferator activated receptor gamma): ExTRI2 (1 up, 1 down); PMID 20339310
- STAT4 (signal transducer and activator of transcription 4): ExTRI2; PMID 24788550
- TRBV20OR9-2 (T cell receptor beta variable 20/OR9-2 (non-functional)): ExTRI2 (0 up, 2 down); PMID 16751397

Targets with no sign in the literature, given a positive sign by the database's default rules (19):
- AGRP (agouti related neuropeptide): ExTRI2; PMID 19726875
- ALDH1A3 (aldehyde dehydrogenase 1 family member A3): ExTRI2; PMID 33576006
- CARD11 (caspase recruitment domain family member 11): ExTRI2; PMID 14656980
- CAV3 (caveolin 3): ExTRI2; PMID 21346196
- CD44 (CD44 molecule (IN blood group)): ExTRI2; PMID 33576006
- CLCN1 (chloride voltage-gated channel 1): ExTRI2; PMID 24643479
- EZR (ezrin): ExTRI2; PMID 9918767
- HDAC5 (histone deacetylase 5): ExTRI2; PMID 16419034
- HNRNPL (heterogeneous nuclear ribonucleoprotein L): ExTRI2; PMID 32592691
- HNRNPLL (heterogeneous nuclear ribonucleoprotein L like): ExTRI2; PMID 37018939
- MARCKS (myristoylated alanine rich protein kinase C substrate): ExTRI2; PMID 23712979
- PCMT1 (protein-L-isoaspartate (D-aspartate) O-methyltransferase): ExTRI2; PMID 32592691
- PTK2 (protein tyrosine kinase 2): ExTRI2; PMID 21346196
- PTPN7 (protein tyrosine phosphatase non-receptor type 7): ExTRI2; PMID 16479000
- RAP1A (RAP1A, member of RAS oncogene family): ExTRI2; PMID 18796635
- RGS9 (regulator of G protein signaling 9): ExTRI2; PMID 12499365
- STK11 (serine/threonine kinase 11): ExTRI2; PMID 37018939
- TP53 (tumor protein p53): ExTRI2; PMID 34687742
- VAV1 (vav guanine nucleotide exchange factor 1): ExTRI2; PMID 11274147
